4-hydroxy-4-methyl-L-glutamate biosynthesis

Organisms with evidence: Phytopseudomonas straminea, Hapsidospora irregularis
Source: MetaCyc
The source copy stores no step order; order and directions below are inferred from shared metabolites.

Identifier: PWY-7701
Synonyms: 4-hydroxy-4-methyl-L-glutamate biosynthesis,4-hydroxy-4-methylglutamate biosynthesis
Pathway class: Other Amino Acid Biosynthesis
Expected taxonomic range: Viridiplantae; Fungi

Reaction steps:
1. 2 pyruvate <=> 4-hydroxy-4-methyl-2-oxoglutarate (EC 4.1.3.17; 4.1.3.17-RXN)
   enzyme: 4-hydroxy-4-methyl-2-oxoglutarate aldolase, gene not recorded
   enzyme: 4-hydroxy-4-methyl-2-oxoglutarate aldolase [Pseudomonas straminea], encoded by proA (Q9AQI0)
   enzyme: 4-hydroxy-4-methyl-2-oxoglutarate aldolase [Hapsidospora irregularis], encoded by tasA
2. 4-hydroxy-4-methyl-2-oxoglutarate + an L-amino acid => 4-hydroxy-4-methyl-L-glutamate + a 2-oxo carboxylate (EC 2.6.1.-; RXN-16958)
   enzyme: HMOG transaminase, gene not recorded

Genes (2): proA, tasA
